pathway: Acridone alkaloid biosynthesis

ModelSEED model template for Gram-negative bacteria, version 7. Each reaction is followed by the functional roles that bring it into a model.

S-Adenosyl-L-methionine + Anthranilate <=> S-Adenosyl-homocysteine + H+ + N-Methylanthranilate (rxn00725; conditional)
ATP + CoA + N-Methylanthranilate => PPi + AMP + N-Methylanthraniloyl-CoA (rxn05125; conditional)
2 H+ + 3 Malonyl-CoA + N-Methylanthraniloyl-CoA => H2O + 4 CoA + 3 CO2 + 1,3-Dihydroxy-N-methylacridone (rxn05016; conditional)